fluoxastrobin
Homo sapiens, Comparative Toxicogenomics Database, MeSH C550006

Fluoxastrobin results in decreased expression of mRNA:
- IDH3A (PMID 30818834)

Fluoxastrobin results in increased activity of protein:
- NFE2L2 (PMID 30818834)

Interactions in context:
- fluoxastrobin inhibits the reaction [Metribolone results in increased activity of AR protein] (PMID 30818834)
- fluoxastrobin inhibits the reaction [Estradiol results in increased activity of ESR1 protein] (PMID 30818834)
- fluoxastrobin inhibits the reaction [Estradiol results in increased activity of ESR2 protein] (PMID 30818834)
- fluoxastrobin inhibits the reaction [PPARGC1A protein results in increased activity of ESRRA protein] (PMID 30818834)
- fluoxastrobin inhibits the reaction [XCT790 results in decreased activity of ESRRA protein] (PMID 30818834)
- fluoxastrobin inhibits the reaction [Chenodeoxycholic Acid results in increased activity of NR1H4 protein] (PMID 30818834)
- fluoxastrobin inhibits the reaction [Promegestone results in increased activity of PGR protein] (PMID 30818834)
- fluoxastrobin inhibits the reaction [Rosiglitazone results in increased activity of PPARG protein] (PMID 30818834)

Effects on cell and tissue processes:
- fluoxastrobin results in increased cellular response to DNA damage stimulus, in Spleen, Lymphocytes, Cell Line (PMID 19591892)
- fluoxastrobin results in increased cellular response to DNA damage stimulus, in HCT116 Cells (PMID 19591892)
- fluoxastrobin results in increased cellular response to DNA damage stimulus, in Hep G2 Cells (PMID 19591892)
- fluoxastrobin results in increased negative regulation of mitochondrial membrane potential, in Hep G2 Cells (PMID 30818834)
